IL-13 facilitates ferroptotic death in asthmatic epithelial cells via SOCS1-mediated ubiquitinated degradation of SLC7A11
IL-13 facilitates ferroptotic death in asthmatic epithelial cells via SOCS1-mediated ubiquitinated degradation of SLC7A11. Manli Miao, et al. Redox Biol. 2024 May;71(NA). PMC10950698, F9

Schematic illustration of IL-13 facilitates ferroptotic death in asthmatic epithelial cells through the STAT6/SOCS1/SLC7A11 signaling pathway

Automatic matches of the figure's words to Homo sapiens gene names (unchecked): STAT6, IL13RA1, SLC3A2, SLC7A11, SOCS1
